heart development enabled by wdr62 (D.rerio)
GO-CAM causal activity model. Organism: Danio rerio.

Activities:
1. activity of wdr62 [mutant phenotype: PMID 35808830]
   is causally upstream of or within heart development [mutant phenotype: PMID 35808830]

Gene products: wdr62